Automatic matches of the figure's words to Homo sapiens gene names (unchecked): GOLPH3, SEC22C, GRPEL2, PARL, THOC7, GORASP1, RPL18A, ZDHHC4, RPL36, RPL18, PSMC2, RPS11, RPS9, CHCHD4, TMEM115, RIOK2, RPS15, RPS13, RPL32, RPS27, RPS23, RPL14, PLEKHG5, RPL15, RPS26, SEC22A, ARFIP2, PANO1, RPL27A, SPOP, KPNA4, RPS2, ARRDC1, SKP2, WDPCP, RNF123, RNH1, RPLP2, RPSA, GIPR, RPL23A, RPL29, RPL12, PHAX, IFT122, TMEM67, RPL17, RPL28, ZDHHC3, SLC33A1, GPAM, UBA7, RPS4X, NCBP2, UBE2D4, FASTKD3, RNF213, NDUFAF2, RPL3, USP15, CARD16, TMF1, FBXL2, PAIP1, FBXO6, RPS24, RPS14, LSM3, ATG7, AR, RPS6, BAX, GALNS, PCBP4, HRAS, CACNB3, PSME2, HAVCR2, RPL13A, IFNG, CLEC4E, GBP5, JAK2, IL33, CRTAM, GZMB, MCF2, NUB1, PSMB10, ISG20, PSME1, GLDC, MYD88, CTSL, GZMA, GPX1, EOMES, OXSR1, ARPC4, CSF3, AIF1, GPR171, TRIM22, BRK1, PDCD1, FASLG, CD7, CISH, HLA-DRB1, PDCD1LG2, ACKR4, CXCL3, CST7, AZI2, CNN2, HCST, ERCC1, PRELID1, MT2A, SLA2, IFITM1, TBK1, GNLY, MIR31, ZYX, RHOG, EEF2, IFNGR2, MUC19, TRIM21, CLEC2B, PRKD2, RHOA, KLRD1, HLA-DMA, XCL2, C1QB, APEH, SIRPG, KIR3DL1, PLGRKT, KIR2DL4, MS4A3, APOBEC3G, PLA2G7, ABCD2, SLAMF7, SECTM1, LILRB2, ADGRE2, F12, BATF2, PRF1, CLEC4D, KLRC2, TTBK1, GMFG, SERPINA1, APOBEC3H, THEMIS2, SIGLEC16

Caption: The Gene-Concept network plot shows the linkages between differentially expressed genes for MAPK pathway-mutated (versus MAPK-WT) HNSCC tumors and GSEA enriched biological concepts.
Paper: MAPK pathway mutations in head and neck cancer affect immune microenvironments and ErbB3 signaling. Hoi-Lam Ngan, et al. Life Sci Alliance. 2020 Jun;3(6):e201900545. PMC7219112, SF7
Pathway figure: Gene-Concept network plot shows the linkages between differentially expressed genes for MAPK pathway-mutated (versus MAPK-WT) HNSCC tumors and GSEA enriched biological concepts
